Caption: Methylene blue possible degradation pathway
Paper: Behaviors and Mechanism of Visible-Light-Assisted PMS Activation by Porous Iron Tailing-Based Geopolymer for Methylene Blue Degradation. Lang Yang, et al. Molecules. 2026 Mar;31(5). PMC12986225, F12
Pathway figure: Behaviors and Mechanism of Visible-Light-Assisted PMS Activation by Porous Iron Tailing-Based Geopolymer for Methylene Blue Degradation
